Stk4 (serine/threonine kinase 4)
Mus musculus, PhosphoSitePlus regulatory sites

Protein type: Autophagy; EC 2.7.11.1; KINASE; Kinase, protein; Protein kinase, STE; Protein kinase, Ser/Thr (non-receptor)
UniProt: Q9JI11

Modified sites with a known effect (3):
- T183 phosphorylation: DTMAKRNtVIGTPFW | domain Pkinase | function: enzymatic activity, induced | process: carcinogenesis, inhibited; cell growth, inhibited; cell adhesion, altered; transcription, inhibited | PMID 12223493; 32128839
- S327 phosphorylation: SEEDEMDsGTMVRAA | function: enzymatic activity, induced | process: cell adhesion, altered | PMID 12223493
- T387 phosphorylation: TMKRRDEtMQPAKPS | function: enzymatic activity, induced | process: cell adhesion, altered | PMID 12223493
